Reaction: 2-iminoacetate (MNXM1984) + H2O2 (MNXM732620) = glycine (MNXM29) + O2 (MNXM735438)
Mass and charge balanced.
Compounds:
- 2-iminoacetate (MNXM1984; chebi:77846), C2H3NO2, charge 0, SMILES [NH2+]=CC(=O)[O-]
- H2O2 (MNXM732620; chebi:16240), H2O2, charge 0, SMILES [H]OO[H]
- glycine (MNXM29; chebi:57305), C2H5NO2, charge 0, SMILES [NH3+]CC(=O)[O-]
- O2 (MNXM735438; chebi:15379), O2, charge 0, SMILES O=O

The same reaction in each source database:
- KEGG: Glycine + Oxygen <=> Iminoglycine + Hydrogen peroxide
- MetaCyc: glycine + dioxygen => 2-iminoacetate + hydrogen peroxide + H+
- Rhea: glycine + O2 = 2-iminoacetate + H2O2
- ModelSEED: O2 + Glycine = H2O2 + Iminoglycine

Names: glycine:oxygen oxidoreductase; glycine oxidase; RXN-12614.c
EC numbers: 1.4.3.19 (glycine oxidase)
Source identifiers: KEGG R07463, MetaCyc RXN-12614, Rhea 33343, ModelSEED rxn23045
MetaNetX MNXR111096
